Histidine biosynthesis
Bacteria and Archaea, COG database 2024

Orthologous groups:
- HisG: ATP phosphoribosyltransferase (COG0040; category amino acid transport and metabolism; PDB 1H3D)
- HisA: Phosphoribosylformimino-5-aminoimidazole carboxamide ribonucleotide (ProFAR) isomerase (COG0106; category amino acid transport and metabolism; PDB 4U28)
- HisF: Imidazole glycerol phosphate synthase subunit HisF (COG0107; category amino acid transport and metabolism; PDB 1OX4)
- HisH: Imidazoleglycerol phosphate synthase glutamine amidotransferase subunit HisH (COG0118; category amino acid transport and metabolism; PDB 1OX4)
- HisB2: Imidazoleglycerol phosphate dehydratase HisB (COG0131; category amino acid transport and metabolism; PDB 1RHY)
- HisI1: Phosphoribosyl-AMP cyclohydrolase (COG0139; category amino acid transport and metabolism; PDB 1ZPS)
- HisI2: Phosphoribosyl-ATP pyrophosphohydrolase (COG0140; category amino acid transport and metabolism; PDB 6J22)
- HisD: Histidinol dehydrogenase (COG0141; category amino acid transport and metabolism; PDB 1K75)
- HisB1/GmhB: Histidinol phosphatase/D-glycero-mannoheptose bisphosphatephosphatase, HAD superfamily (COG0241; category amino acid transport and metabolism; PMID 20050615, 20050614; PDB 2GMW)
- HIS2: Histidinol phosphatase or related hydrolase of the PHP family (COG1387; category amino acid transport and metabolism, general function prediction only; PDB 1M65)
